3-aminomethylindole (cpd25487) in ModelSEED biochemistry

formula C9H11N2, charge 1, mass 146.0; SMILES [NH3+]Cc1c[nH]c2ccccc12; InChIKey JXYGLMATGAAIBU-UHFFFAOYSA-O

Synonyms: (1H-indol-3-yl)methanaminium; 3-(aminomethyl)indole; 3-(ammoniomethyl)indole; AMI; indol-3-ylmethylamine

MetaCyc CPD-8913; ChEBI 136514

Formed in:
- 2 H2O + indol-3-ylmethylisothiocyanate-glutathione <=> L-Glutamate + Glycine + 3-aminomethylindole + 2-thioxo1,3-thiazolidine-4-carboxylate (rxn27088)
- indol-3-ylmethylisothiocyanate-L-cysteine => 3-aminomethylindole + 2-thioxo1,3-thiazolidine-4-carboxylate (rxn44183)
Consumed in:
- 3-aminomethylindole => L-Tryptophan (rxn25070)
- S-Adenosyl-L-methionine + 3-aminomethylindole <=> S-Adenosyl-homocysteine + H+ + MAMI (rxn25071, EC 2.1.1.-)
- 2 S-Adenosyl-L-methionine + 3-aminomethylindole <=> 2 S-Adenosyl-homocysteine + 2 H+ + Gramine (rxn46537, EC 2.1.1.340)